Organism: Homo sapiens
Source: miRTarBase
Content: experimentally tested microRNA to target interactions; genes are those of the organism named

Weak evidence from HITS-CLIP, PMID 19536157 (1):
NUDT7

Weak evidence from HITS-CLIP, PMID 23313552 (5):
ATP1B3, ATP2A2, CHD9, PDE3A, ZNF544

Weak evidence from HITS-CLIP, PMID 23824327 (5):
- MMP16 (matrix metallopeptidase 16)
- POLA2 (DNA polymerase alpha 2, accessory subunit)
- EIF4EBP2 (eukaryotic translation initiation factor 4E binding protein 2)
- ZNF431 (zinc finger protein 431)
- CD59 (CD59 molecule (CD59 blood group))

Weak evidence from HITS-CLIP, PMID 27418678 (2):
CHRFAM7A, GLP1R

Weak evidence from PAR-CLIP, PMID 20371350 (4):
- SYT9 (synaptotagmin 9)
- SET (SET nuclear proto-oncogene)
- H3-5 (H3.5 histone)
- CCDC80 (coiled-coil domain containing 80)

Weak evidence from PAR-CLIP, PMID 21572407 (4):
- MAPRE2 (microtubule associated protein RP/EB family member 2)
- PVR (PVR cell adhesion molecule)
- SRSF11 (serine and arginine rich splicing factor 11)
- SUPT7L (SPT7 like, STAGA complex subunit gamma)

Weak evidence from PAR-CLIP, PMID 22012620 (4):
ANKRD44 ESYT2 RORA SPA17

Weak evidence from PAR-CLIP, PMID 22100165 (4):
- TFDP2 (transcription factor Dp-2)
- COL4A5 (collagen type IV alpha 5 chain)
- ZHX3 (zinc fingers and homeoboxes 3)
- RSF1 (remodeling and spacing factor 1)

Weak evidence from PAR-CLIP, PMID 23446348 (4):
- PIAS1 (protein inhibitor of activated STAT 1)
- CMPK1 (cytidine/uridine monophosphate kinase 1)
- RTL8A (retrotransposon Gag like 8A)
- JARID2 (jumonji and AT-rich interaction domain containing 2)

Weak evidence from PAR-CLIP, PMID 23592263 (5):
ARID3A SFXN1 SRI WDR82P1 ZNF641

Weak evidence from PAR-CLIP, PMID 24398324 (1):
H3-3B

Weak evidence from PAR-CLIP, PMID 26701625 (2):
FRYL, PHF12

Weak evidence from PAR-CLIP, PMID 27292025 (1):
TSR1

microRNA: hsa-miR-3171
